Gene cluster studied by experiment.
Organism: uncultured bacterium
Genome: KM624528.1, 1-3311
Loci: glu1392,glu1923
Evidence: enzyme activity assay, substrate binding assay
PMID: 26827771

Genes in order:

AKN80695.1, 19-1923 (+): transporter, TC 4.A.1.2.2
bgl1392, 1920-3311 (+): CAZyme, GH1

Name of this entry: beta-glucan degradation locus of uncultured bacterium (PUL0004).